Pathway figure: Death receptor-mediated apoptosis signaling
Paper: Signaling by cell surface death receptors: alterations in head and neck cancer. Brandon C. Leonard, et al. Adv Biol Regul. ;67:170-178. PMC5854325, F1
Candidate Homo sapiens genes, from OCR of the figure and alias matching: TNF, FAS, XIAP, TRADD, FADD
Candidate Mus musculus genes, from OCR of the figure and alias matching: Tnf, Fas, Xiap, Tradd, Fadd

Caption: (A) Schematic of death receptor-mediated apoptosis in response to TNF. This pathway is highlighted by the formation of a soluble complex II containing TRADD, FADD and caspase-8 and subsequent activation of procaspase-8 by autocleavage. Inhibitors of this pathway are shown in red. (B) Schematic of death receptor-mediated apoptosis in response to FasL/TRAIL. Apoptosis induced by FasL/TRAIL is accomplished by formation of a DISC directly at the receptor. Inhibitors of this pathway are shown in red.
